MNXR193886: reaction in the MetaNetX namespace

Reaction: sulfanylarsonate + hydrogen sulfide + 2 H(+) = [dihydroxy(sulfanylidene)-lambda5-arsanyl]sulfanide + H2O
Mass and charge balanced.
Compounds:
- sulfanylarsonate (MNXM1132891; metacycM:CPD-24395), HAsO3S, charge -2, SMILES [H]S[As](=O)([O-])[O-]
- hydrogen sulfide (MNXM1366460; chebi:29919), HS, charge -1, SMILES [H][S-]
- H(+) (MNXM1; mnx:PROTON), H, charge 1, SMILES [H+]
- [dihydroxy(sulfanylidene)-lambda5-arsanyl]sulfanide (MNXM1132892; metacycM:CPD-24398), H2AsO2S2, charge -1, SMILES [H]O[As](=S)([S-])O[H]
- H2O (WATER; mnx:WATER), H2O, charge 0, SMILES [H]O[H]

The same reaction in each source database:
- MetaCyc RXN-22404: sulfanylarsonate + hydrogen sulfide + H+ => [dihydroxy(sulfanylidene)-lambda5-arsanyl]sulfanide + H2O
